Curated chemical-gene interactions, Comparative Toxicogenomics Database (part 6 of 14)
Organism: Homo sapiens

- the compound results in decreased expression of and results in decreased activity of CDKN1B protein (PMID 22266097)
- [the compound co-treated with 2-methyl-2H-pyrazole-3-carboxylic acid (2-methyl-4-o-tolylazophenyl)amide] results in decreased expression of CDPF1 mRNA (PMID 29704546)
- [the compound co-treated with 2-methyl-2H-pyrazole-3-carboxylic acid (2-methyl-4-o-tolylazophenyl)amide] results in increased expression of CDRT4 mRNA (PMID 29704546)
- [Estradiol co-treated with the compound] results in decreased expression of CDV3 mRNA (PMID 19619570)
- CDX2 protein affects the reaction [the compound inhibits the reaction [Lipopolysaccharides results in increased expression of IL12A mRNA]] (PMID 27783115)
- [Lipopolysaccharides co-treated with the compound] results in increased expression of CDX2 mRNA (PMID 27783115)
- [Poly I-C co-treated with the compound] results in increased expression of CDX2 mRNA (PMID 27783115)
- the compound promotes the reaction [CL 075 results in increased expression of CDX2 mRNA] (PMID 27783115)
- [Estradiol co-treated with the compound] results in increased expression of CEACAM1 mRNA (PMID 19619570)
- [Estradiol co-treated with the compound] results in increased expression of CEACAM5 mRNA (PMID 19619570)
- [Estradiol co-treated with the compound] results in increased expression of CEACAM6 mRNA (PMID 19619570)
- [Estradiol co-treated with the compound] results in decreased expression of CELSR2 mRNA (PMID 19619570)
- [Estradiol co-treated with the compound] results in decreased expression of CFB mRNA (PMID 19619570)
- [Endosulfan co-treated with the compound] results in decreased expression of CFHR2 mRNA (PMID 26159488)
- [Endosulfan co-treated with the compound] results in decreased expression of CFHR3 mRNA (PMID 26159488)
- CGB3 protein inhibits the reaction [the compound results in decreased abundance of Testosterone] (PMID 11559018)
- [the compound co-treated with 2-methyl-2H-pyrazole-3-carboxylic acid (2-methyl-4-o-tolylazophenyl)amide] results in decreased expression of CHAMP1 mRNA (PMID 29704546)
- the compound promotes the reaction [CHUK protein binds to IL6 promoter] (PMID 20511231)
- [Endosulfan co-treated with the compound] results in decreased expression of CIDEB mRNA (PMID 26159488)
- Endosulfan inhibits the reaction [the compound results in decreased expression of CIDEC mRNA] (PMID 26159488)
- [Estradiol co-treated with the compound] results in increased expression of CITED2 mRNA (PMID 19619570)
- [the compound co-treated with Cycloheximide] affects the expression of CITED2 mRNA (PMID 19684285)
- the compound promotes the reaction [Estradiol results in decreased expression of CKS1B mRNA] (PMID 11179685)
- [the compound co-treated with Cycloheximide] results in increased expression of CLCN3 mRNA (PMID 19684285)
- [the compound co-treated with 2-methyl-2H-pyrazole-3-carboxylic acid (2-methyl-4-o-tolylazophenyl)amide] results in decreased expression of CLCN5 mRNA (PMID 29704546)
- [the compound co-treated with 2-methyl-2H-pyrazole-3-carboxylic acid (2-methyl-4-o-tolylazophenyl)amide] results in decreased expression of CLDN4 mRNA (PMID 29704546)
- Endosulfan inhibits the reaction [the compound results in decreased expression of CLEC4E mRNA] (PMID 26159488)
- [Estradiol co-treated with the compound] results in decreased expression of CLGN mRNA (PMID 19619570)
- [Estradiol co-treated with the compound] results in increased expression of CLMN mRNA (PMID 19619570)
- [Estradiol co-treated with the compound] results in decreased expression of CLU mRNA (PMID 19619570)
- the compound inhibits the reaction [Endosulfan results in decreased expression of CNGA1 mRNA] (PMID 26159488)
- [the compound co-treated with 2-methyl-2H-pyrazole-3-carboxylic acid (2-methyl-4-o-tolylazophenyl)amide] results in decreased expression of CNIH2 mRNA (PMID 29704546)
- [the compound co-treated with 2-methyl-2H-pyrazole-3-carboxylic acid (2-methyl-4-o-tolylazophenyl)amide] results in decreased expression of CNNM1 mRNA (PMID 29704546)
- [the compound co-treated with 2-methyl-2H-pyrazole-3-carboxylic acid (2-methyl-4-o-tolylazophenyl)amide] results in decreased expression of CNTNAP5 mRNA (PMID 29704546)
- [the compound co-treated with 2-methyl-2H-pyrazole-3-carboxylic acid (2-methyl-4-o-tolylazophenyl)amide] results in decreased expression of COG8 mRNA (PMID 29704546)
- [Estradiol co-treated with the compound] results in decreased expression of COL5A2 mRNA (PMID 19619570)
- [Estradiol co-treated with the compound] results in increased expression of COLEC12 mRNA (PMID 19619570)
- the compound promotes the reaction [Estradiol results in decreased expression of COX2 mRNA] (PMID 11179685)
- [Estradiol co-treated with the compound] results in decreased expression of CP mRNA (PMID 19619570)
- the compound inhibits the reaction [Endosulfan results in decreased expression of CPA3 mRNA] (PMID 26159488)
- [Estradiol co-treated with the compound] results in decreased expression of CPE mRNA (PMID 19619570)
- [Endosulfan co-treated with the compound] results in decreased expression of CPS1 mRNA (PMID 26159488)
- [Estradiol co-treated with the compound] results in decreased expression of CRABP1 mRNA (PMID 19619570)
- the compound promotes the reaction [CREBBP protein binds to CYP1A1 promoter] (PMID 15964790)
- [the compound co-treated with 2-methyl-2H-pyrazole-3-carboxylic acid (2-methyl-4-o-tolylazophenyl)amide] results in decreased expression of CRHR1 mRNA (PMID 29704546)
- [Estradiol co-treated with the compound] results in increased expression of CRISP3 mRNA (PMID 19619570)
- [Estradiol co-treated with the compound] results in decreased expression of CROT mRNA (PMID 19619570)
- [the compound co-treated with Cycloheximide] results in increased expression of CRYL1 mRNA (PMID 19684285)
- 3'-methoxy-4'-nitroflavone inhibits the reaction [the compound results in increased expression of CSF1 mRNA] (PMID 19147701)
- AG 1879 inhibits the reaction [the compound results in increased expression of CSF1 mRNA] (PMID 19147701)
- EGTA acetoxymethyl ester inhibits the reaction [the compound results in increased expression of CSF1 mRNA] (PMID 19147701)
- methyl arachidonylfluorophosphonate inhibits the reaction [the compound results in increased expression of CSF1 mRNA] (PMID 19147701)
- Cycloheximide promotes the reaction [the compound results in decreased expression of CSNK1D mRNA] (PMID 11007951)
- [Estradiol co-treated with the compound] results in increased expression of CSTA mRNA (PMID 19619570)
- 2-methyl-2H-pyrazole-3-carboxylic acid (2-methyl-4-o-tolylazophenyl)amide inhibits the reaction [the compound results in increased expression of CTNNA1 mRNA] (PMID 23625689)
- CTNNB1 protein affects the reaction [the compound results in increased expression of CYP1A1 mRNA] (PMID 34403729)
- Lithium Chloride inhibits the reaction [the compound results in decreased expression of CTNNB1 protein] (PMID 22134133)
- [Estradiol co-treated with the compound] results in increased expression of CTNND2 mRNA (PMID 19619570)
- [the compound co-treated with 2-methyl-2H-pyrazole-3-carboxylic acid (2-methyl-4-o-tolylazophenyl)amide] results in decreased expression of CTRL mRNA (PMID 29704546)
- alpha-naphthoflavone inhibits the reaction [the compound inhibits the reaction [Estradiol results in increased expression of CTSD mRNA]] (PMID 11165043)
- [Estradiol co-treated with the compound] results in decreased expression of CTSD mRNA (PMID 19619570)
- [Estradiol co-treated with the compound] results in increased secretion of CTSD protein (PMID 7909315)
- the compound inhibits the reaction [Estradiol results in increased expression of CTSD mRNA] (PMID 11165043, 11179685, 22235307)
- the compound inhibits the reaction [Estradiol results in increased expression of CTSD protein] (PMID 22235307, 8524236)
- the compound inhibits the reaction [Estradiol results in increased secretion of CTSD protein] (PMID 2278856, 8384872, 8385571)
- the compound inhibits the reaction [Estradiol results in increased secretion of CTSD protein modified form] (PMID 2278856)
- [Estradiol co-treated with the compound] results in decreased expression of CXCL12 mRNA (PMID 19619570)
- 3'-methoxy-4'-nitroflavone inhibits the reaction [the compound results in increased expression of CXCL5 mRNA] (PMID 21441140)
- 3'-methoxy-4'-nitroflavone inhibits the reaction [the compound results in increased expression of CXCL8 mRNA] (PMID 21441140)
- alpha-naphthoflavone inhibits the reaction [the compound results in increased expression of CXCL8 mRNA] (PMID 22262711)
- arachidonyltrifluoromethane inhibits the reaction [the compound results in increased expression of CXCL8 mRNA] (PMID 18938131, 19162293)
- Estradiol inhibits the reaction [the compound results in increased secretion of CXCL8 protein] (PMID 16517565)
- Estradiol promotes the reaction [the compound results in increased secretion of CXCL8 protein] (PMID 16517565)
- KN 93 inhibits the reaction [the compound results in increased expression of CXCL8 mRNA] (PMID 18089838)
- Lipopolysaccharides promotes the reaction [the compound results in increased expression of CXCL8 mRNA] (PMID 27783115)
- methyl arachidonylfluorophosphonate inhibits the reaction [the compound results in increased expression of CXCL8 mRNA] (PMID 18938131)
- [Nifedipine co-treated with 2-aminoethoxydiphenyl borate] inhibits the reaction [the compound results in increased expression of CXCL8 mRNA] (PMID 18938131)
- [the compound co-treated with 2-methyl-2H-pyrazole-3-carboxylic acid (2-methyl-4-o-tolylazophenyl)amide] results in increased expression of CXCL8 mRNA (PMID 29704546)
- [Estradiol co-treated with the compound] results in increased expression of CXCR1 protein (PMID 16517565)
- [Estradiol co-treated with the compound] results in decreased expression of CXCR4 mRNA (PMID 19619570)
- pifithrin inhibits the reaction [the compound results in increased expression of CXCR4 mRNA] (PMID 20064835)
- Cycloheximide inhibits the reaction [the compound results in decreased expression of CYCS mRNA] (PMID 11007951)
- [the compound co-treated with 3,4,5,3',4'-pentachlorobiphenyl co-treated with 2,4,5,2',4',5'-hexachlorobiphenyl co-treated with perfluorooctane sulfonic acid co-treated with hexabromocyclododecane co-treated with 2,2',4,4'-tetrabromodiphenyl ether co-treated with tributyltin co-treated with methylmercuric chloride] results in increased expression of CYP11B1 mRNA (PMID 25765474)
- [the compound co-treated with 3,4,5,3',4'-pentachlorobiphenyl co-treated with 2,4,5,2',4',5'-hexachlorobiphenyl co-treated with perfluorooctane sulfonic acid] results in increased expression of CYP11B1 mRNA (PMID 25765474)
- [the compound co-treated with 3,4,5,3',4'-pentachlorobiphenyl co-treated with 2,4,5,2',4',5'-hexachlorobiphenyl co-treated with perfluorooctane sulfonic acid co-treated with hexabromocyclododecane co-treated with 2,2',4,4'-tetrabromodiphenyl ether co-treated with tributyltin co-treated with methylmercuric chloride] results in increased expression of CYP11B2 mRNA (PMID 25765474)
- [the compound co-treated with 3,4,5,3',4'-pentachlorobiphenyl co-treated with 2,4,5,2',4',5'-hexachlorobiphenyl co-treated with perfluorooctane sulfonic acid] results in increased expression of CYP11B2 mRNA (PMID 25765474)
- 3'-methoxy-4'-nitroflavone inhibits the reaction [the compound results in increased expression of CYP19A1 mRNA] (PMID 19147701)
- alpha-naphthoflavone inhibits the reaction [the compound results in decreased expression of CYP19A1 protein] (PMID 20823264)
- EGTA acetoxymethyl ester inhibits the reaction [the compound results in increased expression of CYP19A1 mRNA] (PMID 19147701)
- methyl arachidonylfluorophosphonate inhibits the reaction [the compound results in increased expression of CYP19A1 mRNA] (PMID 19147701)
- N-(2-(4-bromocinnamylamino)ethyl)-5-isoquinolinesulfonamide inhibits the reaction [the compound results in increased expression of CYP19A1 mRNA] (PMID 19147701)
- Piroxicam inhibits the reaction [the compound results in increased expression of CYP19A1 mRNA] (PMID 19147701)
- [the compound co-treated with 3,4,5,3',4'-pentachlorobiphenyl co-treated with 2,4,5,2',4',5'-hexachlorobiphenyl co-treated with perfluorooctane sulfonic acid co-treated with hexabromocyclododecane co-treated with 2,2',4,4'-tetrabromodiphenyl ether co-treated with tributyltin co-treated with methylmercuric chloride] results in increased expression of CYP19A1 mRNA (PMID 25765474)
- [the compound co-treated with 3,4,5,3',4'-pentachlorobiphenyl co-treated with 2,4,5,2',4',5'-hexachlorobiphenyl co-treated with perfluorooctane sulfonic acid] results in increased expression of CYP19A1 mRNA (PMID 25765474)
- U 0126 inhibits the reaction [the compound results in increased stability of CYP19A1 mRNA] (PMID 19962423)
- 1,2-bis(2-aminophenoxy)ethane N,N,N',N'-tetraacetic acid acetoxymethyl ester inhibits the reaction [the compound results in increased activity of CYP1A1 protein] (PMID 18089838)
- 1,2-bis(2-aminophenoxy)ethane N,N,N',N'-tetraacetic acid acetoxymethyl ester inhibits the reaction [the compound results in increased expression of CYP1A1 mRNA] (PMID 18089838)
- 16 alpha-ethyl-21-hydroxy-19-nor-4-pregnene-3,20-dione inhibits the reaction [the compound results in increased activity of CYP1A1 protein] (PMID 9535862)
- 1-methylindole inhibits the reaction [the compound results in increased activity of CYP1A1 protein] (PMID 31201936)
- 1-nitropyrene inhibits the reaction [the compound results in increased activity of CYP1A1 protein] (PMID 18493746)
- 2,2',4,6'-tetramethoxystilbene inhibits the reaction [the compound results in increased expression of CYP1A1 mRNA] (PMID 19463925)
- 2,2',4,6'-tetramethoxystilbene inhibits the reaction [the compound results in increased expression of CYP1A1 protein] (PMID 19463925)
- 2-((2,6-dichlorophenyl)amino)benzeneacetic acid 4-(3H-1,2-dithiol-3-thione-5-yl)phenyl ester inhibits the reaction [the compound results in increased activity of CYP1A1 protein] (PMID 19276279)
- 2-((2,6-dichlorophenyl)amino)benzeneacetic acid 4-(3H-1,2-dithiol-3-thione-5-yl)phenyl ester inhibits the reaction [the compound results in increased expression of CYP1A1 mRNA] (PMID 19276279)
- 2-(2-amino-3-methoxyphenyl)-4H-1-benzopyran-4-one inhibits the reaction [the compound results in increased expression of CYP1A1 mRNA] (PMID 15313166, 9495809)
- 2,4-Dinitrophenol inhibits the reaction [the compound results in increased activity of CYP1A1 protein] (PMID 18493746)
- 2,7-dinitrofluorene inhibits the reaction [the compound results in increased activity of CYP1A1 protein] (PMID 18493746)
- 2-aminoethoxydiphenyl borate inhibits the reaction [the compound results in increased activity of CYP1A1 protein] (PMID 18089838)
- 2-aminoethoxydiphenyl borate inhibits the reaction [the compound results in increased expression of CYP1A1 mRNA] (PMID 18089838)
- 2-methyl-2H-pyrazole-3-carboxylic acid (2-methyl-4-o-tolylazophenyl)amide inhibits the reaction [[the compound co-treated with IL1B protein] results in increased expression of CYP1A1 mRNA] (PMID 23625689)
- 2-methyl-2H-pyrazole-3-carboxylic acid (2-methyl-4-o-tolylazophenyl)amide inhibits the reaction [the compound results in increased expression of CYP1A1 mRNA] (PMID 20971882, 23625689, 27055685)
- 2-methylindole inhibits the reaction [the compound results in increased activity of CYP1A1 protein] (PMID 31201936)
- 2-tert-butylhydroquinone inhibits the reaction [the compound results in increased activity of CYP1A1 protein] (PMID 16581943)
- 2-tert-butylhydroquinone inhibits the reaction [the compound results in increased expression of CYP1A1 mRNA] (PMID 16581943)
- 2-tert-butylhydroquinone promotes the reaction [the compound results in increased activity of CYP1A1 protein] (PMID 16581943)
- 2-tert-butylhydroquinone promotes the reaction [the compound results in increased expression of CYP1A1 mRNA] (PMID 16581943)
- 3-(3-methoxyphenyl)-N-(3,4,5-trimethoxyphenyl)acrylamide inhibits the reaction [the compound results in increased activity of CYP1A1 protein] (PMID 17183067)
- 3-(3-methoxyphenyl)-N-(3,4,5-trimethoxyphenyl)acrylamide inhibits the reaction [the compound results in increased expression of CYP1A1 mRNA] (PMID 17183067)
- 3'-methoxy-4'-nitroflavone inhibits the reaction [the compound results in increased expression of CYP1A1 mRNA] (PMID 11597580, 17012224, 17070097)
- 3'-methoxy-4'-nitroflavone inhibits the reaction [the compound results in increased expression of CYP1A1 protein] (PMID 17070097)
- 4-(4-((5-(4,5-dimethyl-2-nitrophenyl)-2-furanyl)methylene)-4,5-dihydro-3-methyl-5-oxo-1H-pyrazol-1-yl)benzoic acid inhibits the reaction [the compound results in increased expression of CYP1A1 mRNA] (PMID 34403729)
- 4-aminodiphenylamine affects the reaction [the compound results in increased expression of CYP1A1 mRNA] (PMID 22344700)
- 4-cymene inhibits the reaction [the compound results in increased expression of CYP1A1 mRNA] (PMID 29191726)
- 4'-iodoflavone inhibits the reaction [the compound results in increased expression of CYP1A1 mRNA] (PMID 8866830)
- 5-androstene-16-fluoro-17-one inhibits the reaction [the compound results in increased expression of CYP1A1 mRNA] (PMID 12097275)
- 5-methylindole inhibits the reaction [the compound results in increased activity of CYP1A1 protein] (PMID 31201936)
- 6-methyl-1,3,8-trichlorodibenzofuran inhibits the reaction [the compound results in increased activity of CYP1A1 protein] (PMID 1329656, 8390116)
- 6-methyl-1,3,8-trichlorodibenzofuran inhibits the reaction [the compound results in increased expression of CYP1A1 mRNA] (PMID 1329656, 8390116)
- 7-ketocholesterol inhibits the reaction [the compound results in increased expression of CYP1A1 protein] (PMID 11042205)
- 7-methylindole inhibits the reaction [the compound results in increased activity of CYP1A1 protein] (PMID 31201936)
- Acetylcysteine inhibits the reaction [the compound results in increased expression of CYP1A1 mRNA] (PMID 15044633)
- [Acetylcysteine inhibits the reaction [the compound results in increased expression of CYP1A1 mRNA]] which results in decreased expression of NQO1 mRNA (PMID 15044633)
- acetyleugenol inhibits the reaction [the compound results in increased expression of CYP1A1 mRNA] (PMID 29191726)
- afimoxifene inhibits the reaction [the compound promotes the reaction [ESR1 protein binds to CYP1A1 promoter]] (PMID 19460354)
- afimoxifene inhibits the reaction [the compound results in increased activity of CYP1A1 protein] (PMID 18493746)
- AG 494 inhibits the reaction [the compound results in increased expression of CYP1A1 mRNA] (PMID 20057149)
- [Agent Orange results in increased abundance of the compound] which affects the methylation of CYP1A1 gene (PMID 30373043)
- alpha-naphthoflavone inhibits the reaction [the compound results in increased activity of CYP1A1 protein] (PMID 1329656, 15456928, 18493746)
- alpha-naphthoflavone inhibits the reaction [[the compound results in increased activity of CYP1A1 protein] which results in increased metabolism of Benzo(a)pyrene] (PMID 16426572)
- alpha-naphthoflavone inhibits the reaction [the compound results in increased expression of CYP1A1 mRNA] (PMID 1329656, 14993811, 15075337)
- alpha-naphthoflavone inhibits the reaction [the compound results in increased expression of CYP1A1 protein] (PMID 10496962, 24161567)
- Aminoquinolines inhibits the reaction [the compound results in increased activity of CYP1A1 protein] (PMID 18493746)
- ammonium metavanadate inhibits the reaction [the compound results in increased expression of and results in increased activity of CYP1A1 protein] (PMID 20221682)
- ammonium metavanadate inhibits the reaction [the compound results in increased expression of CYP1A1 mRNA] (PMID 20221682)
- anethole inhibits the reaction [the compound results in increased expression of CYP1A1 mRNA] (PMID 29191726)
- [Anisomycin co-treated with the compound] results in increased expression of CYP1A1 mRNA (PMID 15385644)
- Apigenin inhibits the reaction [the compound results in increased expression of CYP1A1 mRNA] (PMID 11454723, 17012224, 17090139)
- arachidonyltrifluoromethane inhibits the reaction [the compound results in increased expression of CYP1A1 mRNA] (PMID 18938131)
- Arecoline inhibits the reaction [the compound results in increased activity of CYP1A1 protein] (PMID 17234337)
- Arecoline inhibits the reaction [the compound results in increased expression of CYP1A1 mRNA] (PMID 17234337)
- Arsenic Trioxide inhibits the reaction [the compound results in increased expression of and results in increased activity of CYP1A1 protein] (PMID 35872050)
- Arsenic Trioxide inhibits the reaction [the compound results in increased expression of CYP1A1 mRNA] (PMID 35872050)
- arsenite inhibits the reaction [the compound results in increased expression of CYP1A1 mRNA] (PMID 15630080)
- ar-turmerone inhibits the reaction [the compound results in increased expression of CYP1A1 mRNA] (PMID 29191726)
- Ascorbic Acid inhibits the reaction [the compound results in increased activity of CYP1A1 protein] (PMID 19268519)
- Ascorbic Acid inhibits the reaction [the compound results in increased expression of CYP1A1 mRNA] (PMID 19268519)
- Ascorbic Acid inhibits the reaction [the compound results in increased expression of CYP1A1 protein] (PMID 19268519)
- aurapten inhibits the reaction [the compound results in increased expression of CYP1A1 mRNA] (PMID 20865247)
- Azacitidine promotes the reaction [the compound results in increased activity of CYP1A1 protein] (PMID 11281733)
- Azacitidine promotes the reaction [the compound results in increased expression of CYP1A1 mRNA] (PMID 12927368)
- baicalein inhibits the reaction [the compound results in increased expression of CYP1A1 mRNA] (PMID 18451504)
- baicalin inhibits the reaction [the compound results in increased expression of CYP1A1 mRNA] (PMID 18451504)
- benzo(a)pyrene 7,8-dihydrodiol inhibits the reaction [the compound results in increased expression of CYP1A1 mRNA] (PMID 21028851)
- benzyloxycarbonylleucyl-leucyl-leucine aldehyde inhibits the reaction [the compound results in increased expression of CYP1A1 mRNA] (PMID 16891617)
- beta-Naphthoflavone inhibits the reaction [the compound results in increased activity of CYP1A1 protein] (PMID 18493746)
- Buthionine Sulfoximine inhibits the reaction [the compound results in increased expression of CYP1A1 mRNA] (PMID 9756946)
- butylidenephthalide inhibits the reaction [the compound results in increased expression of CYP1A1 mRNA] (PMID 29191726)
- Butyric Acid promotes the reaction [the compound results in increased activity of CYP1A1 protein] (PMID 27830268)
- Butyric Acid promotes the reaction [the compound results in increased expression of CYP1A1 mRNA] (PMID 31621310)
- Cacodylic Acid promotes the reaction [the compound results in increased expression of and results in increased activity of CYP1A1 protein] (PMID 24161444)
- Cacodylic Acid promotes the reaction [the compound results in increased expression of CYP1A1 mRNA] (PMID 24161444)
- Cadmium Chloride inhibits the reaction [the compound results in increased activity of CYP1A1 protein] (PMID 19477068)
- Calcitriol promotes the reaction [the compound results in increased expression of CYP1A1 mRNA] (PMID 22837390)
- Calcium promotes the reaction [the compound results in increased expression of CYP1A1 mRNA] (PMID 16237193)
- calpain inhibitor III inhibits the reaction [the compound results in increased expression of CYP1A1 mRNA] (PMID 16891617)
- carvacrol inhibits the reaction [the compound results in increased expression of CYP1A1 mRNA] (PMID 29191726)
- carvone inhibits the reaction [the compound results in increased expression of CYP1A1 mRNA] (PMID 29191726)
- Catechin inhibits the reaction [the compound results in increased expression of CYP1A1 mRNA] (PMID 14558788)
- Chir 99021 inhibits the reaction [the compound promotes the reaction [EP300 protein binds to CYP1A1 promoter]] (PMID 34403729)
- Chir 99021 inhibits the reaction [the compound results in increased expression of CYP1A1 mRNA] (PMID 34403729)
- Chlorpromazine inhibits the reaction [the compound results in increased activity of CYP1A1 protein] (PMID 18493746)
- chrysin inhibits the reaction [the compound results in increased activity of CYP1A1 protein] (PMID 19766177)
- chrysin inhibits the reaction [the compound results in increased expression of CYP1A1 mRNA] (PMID 17012224)
- Cisplatin inhibits the reaction [the compound results in increased activity of CYP1A1 protein] (PMID 18493746)
- CL 075 inhibits the reaction [the compound results in increased expression of CYP1A1 mRNA] (PMID 27783115)
- cobaltiprotoporphyrin inhibits the reaction [the compound results in increased activity of CYP1A1 protein] (PMID 20188822)
- cobaltous chloride inhibits the reaction [the compound results in increased activity of CYP1A1 protein] (PMID 17599377)
- Colchicine inhibits the reaction [the compound results in increased activity of CYP1A1 protein] (PMID 16611024)
- Colchicine inhibits the reaction [the compound results in increased expression of CYP1A1 mRNA] (PMID 16611024)
- Colchicine inhibits the reaction [the compound results in increased expression of CYP1A1 protein] (PMID 16611024)
- Copper Sulfate promotes the reaction [the compound results in increased expression of and results in increased activity of CYP1A1 protein] (PMID 17889500)
- Curcumin inhibits the reaction [the compound results in increased expression of CYP1A1 mRNA] (PMID 17012224, 19018768)
- Curcumin inhibits the reaction [the compound results in increased expression of CYP1A1 protein] (PMID 19018768)
- Cycloheximide affects the reaction [the compound affects the expression of CYP1A1 mRNA] (PMID 39580082)
- [Cycloheximide co-treated with the compound] results in increased expression of CYP1A1 mRNA (PMID 15385644)
- Cycloheximide inhibits the reaction [the compound results in increased expression of CYP1A1 mRNA] (PMID 11007951)
- Cycloheximide inhibits the reaction [TGFB1 protein inhibits the reaction [the compound results in increased expression of CYP1A1 mRNA]] (PMID 9145908)
- Cycloheximide promotes the reaction [the compound results in increased expression of CYP1A1 mRNA] (PMID 17599377, 9102211)
- CYP1A1 protein affects the reaction [the compound results in increased expression of TERT mRNA] (PMID 17141429)
- CYP1A1 protein affects the susceptibility to the compound (PMID 16054781)
- CYP1A1 protein affects the susceptibility to [the compound results in decreased susceptibility to [1-nitropyrene results in increased expression of TP53 protein]] (PMID 22044530)
- CYP1A1 protein inhibits the reaction [the compound results in increased expression of CYP1A1 mRNA] (PMID 8631128, 8631128)
- CYP1A1 protein promotes the reaction [the compound results in increased expression of CYP1A1 mRNA] (PMID 8631128, 8631128)
- CYP1A1 protein promotes the reaction [the compound results in increased expression of NQO1 mRNA] (PMID 10535757, 15044633)
- CYP1A1 protein results in increased susceptibility to the compound (PMID 12118336)
- daidzein inhibits the reaction [the compound results in increased expression of CYP1A1 mRNA] (PMID 18451504)
- Dantrolene inhibits the reaction [the compound results in increased activity of CYP1A1 protein] (PMID 18493746)
- Dehydroepiandrosterone inhibits the reaction [the compound results in increased activity of CYP1A1 protein] (PMID 10575002)
- Dehydroepiandrosterone inhibits the reaction [the compound results in increased expression of CYP1A1 mRNA] (PMID 10575002)
- Dexamethasone inhibits the reaction [the compound results in increased activity of CYP1A1 protein] (PMID 17552871, 24091107)
- Dexamethasone inhibits the reaction [the compound results in increased expression of CYP1A1 mRNA] (PMID 24091107)
- Dexamethasone promotes the reaction [the compound results in increased expression of CYP1A1 mRNA] (PMID 19022236)
- Dihydroergotamine inhibits the reaction [the compound results in increased activity of CYP1A1 protein] (PMID 18493746)
- dimethylmonothioarsinic acid co-treated with and results in decreased stability of the compound co-treated with and results in decreased stability of CYP1A1 protein (PMID 38403205)
- dimethylmonothioarsinic acid inhibits the reaction [the compound results in increased expression of and results in increased activity of CYP1A1 protein] (PMID 38403205)
- dimethylmonothioarsinic acid inhibits the reaction [the compound results in increased expression of CYP1A1 mRNA] (PMID 38403205)
- Dopamine inhibits the reaction [the compound results in increased activity of CYP1A1 protein] (PMID 18493746)
- Doxorubicin inhibits the reaction [the compound results in increased activity of CYP1A1 protein] (PMID 18493746)
- ellipticine inhibits the reaction [the compound results in increased activity of CYP1A1 protein] (PMID 18493746)
- Emodin inhibits the reaction [the compound results in increased expression of CYP1A1 mRNA] (PMID 17012224)
- [Endosulfan co-treated with the compound] results in increased expression of CYP1A1 mRNA (PMID 26159488)
- Endosulfan inhibits the reaction [the compound results in increased activity of CYP1A1 protein] (PMID 11358810)
- Endosulfan inhibits the reaction [the compound results in increased expression of CYP1A1 mRNA] (PMID 11358810)
- enilconazole inhibits the reaction [the compound results in increased activity of CYP1A1 protein] (PMID 19070657)
- EP300 protein affects the reaction [the compound results in increased expression of CYP1A1 mRNA] (PMID 18842620)
- epigallocatechin gallate inhibits the reaction [the compound results in increased expression of CYP1A1 mRNA] (PMID 14558788)

Compound: Tetrachlorodibenzodioxin (MeSH D013749)
